Kinetic measurements of one enzymatic reaction
Alicyclobacillus acidocaldarius: carboxylesterase (EC 3.1.1.1), Q7SIG1. Source: Substrate specificity and kinetic properties of enzymes belonging to the hormone-sensitive lipase family: comparison with non-lipolytic and lipolytic carboxylesterases (PMID 16325466).
  - forward direction; pH 7, 25 °C; Km(Tripropionin) 0.00075 M, concentration(Tripropionin) 0 to 0.025 M, kcat 835 s^-1
Archaeoglobus fulgidus: carboxylesterase (EC 3.1.1.1), AF_1716 (O28558). Source: Substrate specificity and kinetic properties of enzymes belonging to the hormone-sensitive lipase family: comparison with non-lipolytic and lipolytic carboxylesterases (PMID 16325466).
  - forward direction; pH 7, 25 °C; concentration(Tripropionin) 0 to 0.025 M, Km(Tripropionin) 0.0003 M, kcat 110 s^-1
Aspergillus niger: carboxylesterase (EC 3.1.1.1), estA (Q6ED33). Source: Substrate specificity and kinetic properties of enzymes belonging to the hormone-sensitive lipase family: comparison with non-lipolytic and lipolytic carboxylesterases (PMID 16325466).
  - forward direction; pH 7, 25 °C; concentration(Tripropionin) 0 to 0.025 M, Km(Tripropionin) 0.00035 M, kcat 60 s^-1
Bacillus subtilis: carboxylesterase (EC 3.1.1.1), lipA (O32129). Source: Substrate specificity and kinetic properties of enzymes belonging to the hormone-sensitive lipase family: comparison with non-lipolytic and lipolytic carboxylesterases (PMID 16325466).
  - forward direction; pH 7, 25 °C; Km(Tripropionin) 0.012 M, kcat 150 s^-1, concentration(Tripropionin) 0 to 0.025 M
Cavia porcellus: carboxylesterase (EC 3.1.1.1), PNLIPRP2 (P81139). Source: Substrate specificity and kinetic properties of enzymes belonging to the hormone-sensitive lipase family: comparison with non-lipolytic and lipolytic carboxylesterases (PMID 16325466).
  - forward direction; tissue pancreas; pH 7, 25 °C; kcat 750 s^-1, Km(Tripropionin) 0.0105 M, concentration(Tripropionin) 0 to 0.025 M
Fusarium solani: carboxylesterase (EC 3.1.1.1). Source: Substrate specificity and kinetic properties of enzymes belonging to the hormone-sensitive lipase family: comparison with non-lipolytic and lipolytic carboxylesterases (PMID 16325466).
  - forward direction; recombinant; pH 7, 25 °C; kcat 210 s^-1, Km(Tripropionin) 0.01 M, concentration(Tripropionin) 0 to 0.025 M
Homo sapiens: carboxylesterase (EC 3.1.1.1), PNLIP (P16233). Source: Substrate specificity and kinetic properties of enzymes belonging to the hormone-sensitive lipase family: comparison with non-lipolytic and lipolytic carboxylesterases (PMID 16325466).
  - forward direction; tissue pancreas; pH 7, 25 °C; kcat 3320 s^-1, concentration(Tripropionin) 0 to 0.025 M, Km(Tripropionin) 0.008 M
Homo sapiens: carboxylesterase (EC 3.1.1.1), LIPE (Q05469). Source: Substrate specificity and kinetic properties of enzymes belonging to the hormone-sensitive lipase family: comparison with non-lipolytic and lipolytic carboxylesterases (PMID 16325466).
  - forward direction; recombinant; pH 7, 25 °C; kcat 7 s^-1, Km(Tripropionin) 0.015 M, concentration(Tripropionin) 0 to 0.025 M
Mycobacterium tuberculosis: carboxylesterase (EC 3.1.1.1), nlhH (P9WK87). Source: Substrate specificity and kinetic properties of enzymes belonging to the hormone-sensitive lipase family: comparison with non-lipolytic and lipolytic carboxylesterases (PMID 16325466).
  - forward direction; pH 7, 25 °C; Km(Tripropionin) 0.0003 M, concentration(Tripropionin) 0 to 0.025 M
Rhizomucor miehei: carboxylesterase (EC 3.1.1.1), P19515. Source: Substrate specificity and kinetic properties of enzymes belonging to the hormone-sensitive lipase family: comparison with non-lipolytic and lipolytic carboxylesterases (PMID 16325466).
  - forward direction; pH 7, 25 °C; concentration(Tripropionin) 0 to 0.025 M, Km(Tripropionin) 0.018 M, kcat 200 s^-1
Sus scrofa: carboxylesterase (EC 3.1.1.1), Q29550. Source: Substrate specificity and kinetic properties of enzymes belonging to the hormone-sensitive lipase family: comparison with non-lipolytic and lipolytic carboxylesterases (PMID 16325466).
  - forward direction; tissue liver; pH 7, 25 °C; concentration(Tripropionin) 0 to 0.025 M, kcat 50 s^-1, Km(Tripropionin) 0.0003 M
Thermomyces lanuginosus: carboxylesterase (EC 3.1.1.1), LIP (O59952). Source: Substrate specificity and kinetic properties of enzymes belonging to the hormone-sensitive lipase family: comparison with non-lipolytic and lipolytic carboxylesterases (PMID 16325466).
  - forward direction; pH 7, 25 °C; kcat 225 s^-1, concentration(Tripropionin) 0 to 0.025 M, Km(Tripropionin) 0.014 M

Reaction: H2O + Tripropionin <-> Propanoate + Glycerol dipropionate (SABIO-RK)